Glyphosate
Bos taurus, Comparative Toxicogenomics Database, MeSH D000097797

Glyphosate results in increased secretion of protein:
- OXT (PMID 29705296)

Interactions in context:
- [Glyphosate co-treated with Agrochemicals] results in increased expression of OXT mRNA (PMID 29705296)
- [Glyphosate co-treated with Agrochemicals] results in increased secretion of OXT protein (PMID 29705296)

Effects on cell and tissue processes:
- Glyphosate results in decreased cell population proliferation, in Granulosa Cells (PMID 27917511)
- Glyphosate results in decreased estrogen biosynthetic process, in Granulosa Cells (PMID 27917511)
- [Glyphosate co-treated with Agrochemicals] results in increased negative regulation of progesterone secretion, in Corpus Luteum, Cells, Cultured (PMID 29705296)
- Glyphosate results in increased negative regulation of progesterone secretion, in Corpus Luteum, Cells, Cultured (PMID 29705296)
- [Glyphosate co-treated with Agrochemicals] results in increased negative regulation of prostaglandin secretion, in Endometrium, Cells, Cultured (PMID 29705296)
- [[Glyphosate co-treated with Agrochemicals] results in increased negative regulation of prostaglandin secretion] which results in increased secretion of 13,14-dihydroxy-15-ketoprostaglandin F2alpha, in Endometrium, Cells, Cultured (PMID 29705296)
- [[Glyphosate co-treated with Agrochemicals] results in increased negative regulation of prostaglandin secretion] which results in increased secretion of Dinoprostone, in Endometrium, Cells, Cultured (PMID 29705296)
- Glyphosate results in increased negative regulation of prostaglandin secretion, in Endometrium, Cells, Cultured (PMID 29705296)
- [Glyphosate results in increased negative regulation of prostaglandin secretion] which results in decreased secretion of 13,14-dihydroxy-15-ketoprostaglandin F2alpha, in Endometrium, Cells, Cultured (PMID 29705296)
- [Glyphosate results in increased negative regulation of prostaglandin secretion] which results in decreased secretion of Dinoprostone, in Endometrium, Cells, Cultured (PMID 29705296)
- Glyphosate results in increased positive regulation of estradiol secretion, in Granulosa Cells, Cells, Cultured (PMID 29705296)
